MNXR170884: reaction in the MetaNetX namespace

Reaction: GDP + methylglyoxal = N(2)-(1-hydroxy-2-oxopropyl)-GDP
Mass and charge balanced.
Compounds:
- GDP (MNXM1103285; chebi:58189), C10H12N5O11P2, charge -3, SMILES NC1=NC2=C(N=CN2[C@@H]2O[C@H](COP(=O)([O-])OP(=O)([O-])[O-])[C@@H](O)[C@H]2O)C(=O)N1
- methylglyoxal (MNXM310; chebi:17158), C3H4O2, charge 0, SMILES CC(=O)C=O
- N(2)-(1-hydroxy-2-oxopropyl)-GDP (MNXM746499; chebi:141573), C13H16N5O13P2, charge -3, SMILES CC(=O)C(O)NC1=NC2=C(N=CN2[C@@H]2O[C@H](COP(=O)([O-])OP(=O)([O-])[O-])[C@@H](O)[C@H]2O)C(=O)N1

The same reaction in each source database:
- Rhea 57232: methylglyoxal + GDP = N(2)-(1-hydroxy-2-oxopropyl)-GDP
